RHEA:84583: (2E,4E)-octadienoyl-CoA + NADPH + H(+) = (3E)-octenoyl-CoA + NADP(+)

Participants:
- (2E,4E)-octadienoyl-CoA [trans,trans-octa-2,4-dienoyl-CoA(4−)]: CHEBI:62243; formula C29H42N7O17P3S, charge -4; SMILES CCC/C=C/C=C/C(=O)SCCNC(=O)CCNC(=O)[C@H](O)C(C)(C)COP(=O)([O-])OP(=O)([O-])OC[C@H]1O[C@@H](n2cnc3c(N)ncnc32)[C@H](O)[C@@H]1OP(=O)([O-])[O-]
- NADPH [NADPH(4−)]: CHEBI:57783; formula C21H26N7O17P3, charge -4; SMILES NC(=O)C1=CN([C@@H]2O[C@H](COP(=O)([O-])OP(=O)([O-])OC[C@H]3O[C@@H](n4cnc5c(N)ncnc54)[C@H](OP(=O)([O-])[O-])[C@@H]3O)[C@@H](O)[C@H]2O)C=CC1
- H(+) [hydron]: CHEBI:15378; formula H, charge 1; SMILES [H+]
- (3E)-octenoyl-CoA [(3E)-octenoyl-CoA(4−)]: CHEBI:131962; formula C29H44N7O17P3S, charge -4; SMILES CCCC/C=C/CC(=O)SCCNC(=O)CCNC(=O)[C@H](O)C(C)(C)COP(=O)([O-])OP(=O)([O-])OC[C@H]1O[C@@H](n2cnc3c(N)ncnc32)[C@H](O)[C@@H]1OP(=O)([O-])[O-]
- NADP(+) [NADP(3−)]: CHEBI:58349; formula C21H25N7O17P3, charge -3; SMILES NC(=O)c1ccc[n+]([C@@H]2O[C@H](COP(=O)([O-])OP(=O)([O-])OC[C@H]3O[C@@H](n4cnc5c(N)ncnc54)[C@H](OP(=O)([O-])[O-])[C@@H]3O)[C@@H](O)[C@H]2O)c1
Reaction SMILES (left to right): CCC/C=C/C=C/C(=O)SCCNC(=O)CCNC(=O)[C@H](O)C(C)(C)COP(=O)([O-])OP(=O)([O-])OC[C@H]1O[C@@H](N2C=NC3=C2N=CN=C3N)[C@H](O)[C@@H]1OP(=O)([O-])[O-].NC(=O)C1=CN([C@@H]2O[C@H](COP(=O)([O-])OP(=O)([O-])OC[C@H]3O[C@@H](N4C=NC5=C4N=CN=C5N)[C@H](OP(=O)([O-])[O-])[C@@H]3O)[C@@H](O)[C@H]2O)C=CC1.[H+]>>CCCC/C=C/CC(=O)SCCNC(=O)CCNC(=O)[C@H](O)C(C)(C)COP(=O)([O-])OP(=O)([O-])OC[C@H]1O[C@@H](N2C=NC3=C(N)N=CN=C32)[C@H](O)[C@@H]1OP(=O)([O-])[O-].NC(=O)C1=CC=C[N+]([C@@H]2O[C@H](COP(=O)([O-])OP(=O)([O-])OC[C@H]3O[C@@H](N4C=NC5=C4N=CN=C5N)[C@H](OP(=O)([O-])[O-])[C@@H]3O)[C@@H](O)[C@H]2O)=C1
Status: preliminary, chemically balanced.
Comment: Inferred from experimental evidence in parent RHEA:45912.
Specific form of: a (2E,4E)-dienoyl-CoA + NADPH + H(+) = a 4,5-saturated-(3E)-enoyl-CoA + NADP(+) (RHEA:45912)

Enzymes curated in Swiss-Prot (3 proteins, 3 organisms):
- Homo sapiens (Human): DECR1, 2,4-dienoyl-CoA reductase [(3E)-enoyl-CoA-producing], mitochondrial (Q16698; physiological direction left-to-right; curator inference; PMID:15531764, PMID:26474213)
- Mus musculus (Mouse): Decr1, 2,4-dienoyl-CoA reductase [(3E)-enoyl-CoA-producing], mitochondrial (Q9CQ62; physiological direction left-to-right; by similarity)
- Rattus norvegicus (Rat): Decr1, 2,4-dienoyl-CoA reductase [(3E)-enoyl-CoA-producing], mitochondrial (Q64591; physiological direction left-to-right; by similarity)

Literature: PMID:10760462, PMID:26474213
